Pathway: 1-deoxy-D-xylulose 5-phosphate biosynthesis
Organism: Rhodococcus jostii (strain RHA1)

Class: Metabolic intermediate biosynthesis

Sub-pathway: 1-deoxy-D-xylulose 5-phosphate from D-glyceraldehyde 3-phosphate and pyruvate
Step 1 of 1: 1-deoxy-D-xylulose-5-phosphate synthase, gene dxs (RHA1_ro06843), UniProt Q0S1H1, EC 2.2.1.7
  D-glyceraldehyde 3-phosphate + pyruvate + H(+) = 1-deoxy-D-xylulose 5-phosphate + CO2 [RHEA:12605]
  Cofactors: Mg(2+), thiamine diphosphate
  Function: Catalyzes the acyloin condensation reaction between C atoms 2 and 3 of pyruvate and glyceraldehyde 3-phosphate to yield 1-deoxy-D-xylulose-5-phosphate (DXP).
  Evidence for the pathway: by sequence model
